PAF
Type: metabolite

Targets:
- PAF receptor [PTAFR] (agonist, full agonist; pKi 7.5-7.9; human; PMID 1657923, 8798529)
- PAF receptor [PTAFR] (agonist, full agonist; pIC50 8.2; human; PMID 7594622)